# Danthron
KEGG compound C10312
Also called: Chrysazin; 1,8-Dihydroxyanthraquinone

## Properties
* Formula: C14H8O4
* Exact mass: 240.0423
* Mol weight: 240.21

## Classification
* Lipids > PK  Polyketides > PK13 Aromatic polyketides > PK1304 Anthracenes and phenanthrenes
* Phytochemical compounds > Polyketides > Anthraquinones > Anthraquinone type

## Comment
* Same as: D07107

## Cross-references
* CAS: 117-10-2
* PubChem: 12498
* KNApSAcK: C00002804
* PDB-CCD: CHZ[PDBj]
* NIKKAJI: J2.905J
